Organism: Mus musculus
Source: CORUM
Cell line: NIH-3T3 cells, PC12 cells
Purification: pull down
Reference: PMID 9182757

Subunits (3):
- Frs2 (fibroblast growth factor receptor substrate 2): Fibroblast growth factor receptor substrate 2
- Grb2 (growth factor receptor bound protein 2): Growth factor receptor-bound protein 2
- Sos1 (SOS Ras/Rac guanine nucleotide exchange factor 1): Son of sevenless homolog 1

Complex: Frs2-Grb2-Sos1 complex
The Frs2 subunit is myristylated and this modification is essential for membrane localization, tyrosine phosphorylation, Grb2/Sos recruitment, and MAPK activation of the complex.
Functions: plasma membrane; activation of MAPK activity; neuron projection development; positive regulation of DNA biosynthetic process
